Chloroalkane and chloroalkene degradation in Pseudomonas aeruginosa UCBPP-PA14
Subsystem of Pseudomonas aeruginosa PA14 (BioModels MODEL2205090001), a genome-scale metabolic model of Pseudomonas aeruginosa UCBPP-PA14. It holds 1 reaction and 2 genes.
The model assigns no subsystems; reactions are grouped by the KEGG pathway of their KEGG reaction, so a group may be only a fragment of its pathway.

- Formaldehyde + H2O + Nicotinamide adenine dinucleotide => Formate + 2 H+ + Nicotinamide adenine dinucleotide - reduced in the cytosol. Aldehyde dehydrogenase  formaldehyde  NAD (EC 1.2.1.46), encoded by PA14_71560 or PA14_36660. Rhea 16425, 16426; KEGG R00604; MetaNetX MNXR95732.